Prostaglandins
Sus scrofa, Comparative Toxicogenomics Database, MeSH D011453

Prostaglandins results in increased activity of protein:
- CFTR (PMID 16055675)
